Curated model of A. baumannii ATCC 19606 (BioModels MODEL2406250008): Cysteine and methionine metabolism; rn01100 Metabolic pathways
Organism: Acinetobacter baumannii ATCC 19606 = CIP 70.34 = JCM 6841
7 reactions and 9 genes.

- L-Cysteine + H2O => Hydrogen sulfide + Pyruvate + Ammonia in the cytoplasm. L-Cysteine hydrogen-sulfide-lyase (deaminating (EC 4.4.1.1, 4.4.1.8), encoded by PROKKA_01559.
- Sulfite + Mercaptopyruvate <=> Pyruvate + Thiosulfate in the cytoplasm. 3-Mercaptopyruvate:cyanide sulfurtransferase (EC 2.8.1.2), encoded by PROKKA_01278.
- O-Acetyl-L-homoserine + Hydrogen sulfide <=> L-Homocysteine + Acetate in the cytoplasm. O-acetyl-L-homoserine:hydrogen sulfide S-(3-amino-3-carboxypropyl)transferase (EC 2.5.1.49), encoded by PROKKA_01420.
- 5'-Methylthioadenosine + H2O => Adenine + 5-Methylthio-D-ribose in the cytoplasm. Methylthioadenosine methylthioribohydrolase (EC 3.2.2.9, 3.2.2.16), encoded by PROKKA_00413 or PROKKA_01106.
- Acetyl-CoA + L-Homoserine => CoA + O-Acetyl-L-homoserine in the cytoplasm. Acetyl-CoA:L-homoserine O-acetyltransferase (EC 2.3.1.31), encoded by PROKKA_00645.
- 3-Sulfino-L-alanine + 2-Oxoglutarate => 3-Sulfinylpyruvate + L-Glutamate in the cytoplasm. 3-sulfino-L-alanine:2-oxoglutarate aminotransferase (EC 2.6.1.1), encoded by PROKKA_02062.
- S-Adenosyl-L-methionine + DNA cytosine <=> S-Adenosyl-L-homocysteine + DNA 5-methylcytosine in the cytoplasm. S-adenosyl-L-methionine:DNA (cytosine-5-)-methyltransferase (EC 2.1.1.37), encoded by PROKKA_03382 or PROKKA_02861.

Genes: PROKKA_01559, PROKKA_01420, PROKKA_00413, PROKKA_01106, PROKKA_00645, PROKKA_02062, PROKKA_01278, PROKKA_03382, PROKKA_02861